4-oxoretinoic acid
Coturnix japonica, Comparative Toxicogenomics Database, MeSH C002202

4-oxoretinoic acid results in increased expression of mRNA:
- RARB (PMID 9786419)
